A KEGG ortholog group

[Pathways]
Glutamatergic synapse (map04724)

Name of this ortholog: leucine zipper putative tumor suppressor 3
KEGG ortholog K26472
Symbol: LZTS3

[Genes in model organisms]
Homo sapiens (human): LZTS3
Mus musculus (house mouse): Lzts3
Rattus norvegicus (rat): Lzts3
Danio rerio (zebrafish): lzts3b, lzts3a

[References]
Wendholt D et al. ProSAP-interacting protein 1 (ProSAPiP1), a novel protein of the postsynaptic density that links the spine-associated Rap-Gap (SPAR) to the scaffolding protein  ProSAP2/Shank3. J Biol Chem 281:13805-13816 (2006) doi:10.1074/jbc.M601101200
